RHEA:62540: ouabain + 2 Fe(II)-[cytochrome c] + 3 H(+) = dihydroouabain + 2 Fe(III)-[cytochrome c]

Left side:
- ouabain [ouabain(1−)]: CHEBI:145798; formula C29H43O12, charge -1; SMILES C[C@@H]1O[C@@H](O[C@H]2C[C@@H](O)[C@]3(CO)[C@H]4[C@H](O)C[C@]5(C)[C@@H](c6cc(=O)o[cH-]6)CC[C@]5(O)[C@@H]4CC[C@]3(O)C2)[C@H](O)[C@H](O)[C@H]1O
- 2 x Fe(II)-[cytochrome c]: GENERIC:10350; reactive part Fe(2+) (CHEBI:29033)
- 3 x H(+) [hydron]: CHEBI:15378; formula H, charge 1; SMILES [H+]
Right side:
- dihydroouabain: CHEBI:131146; formula C29H46O12, charge 0; SMILES C[C@@H]1O[C@@H](O[C@H]2C[C@@H](O)[C@]3(CO)[C@H]4[C@H](O)C[C@]5(C)[C@@H](C6COC(=O)C6)CC[C@]5(O)[C@@H]4CC[C@]3(O)C2)[C@H](O)[C@H](O)[C@H]1O
- 2 x Fe(III)-[cytochrome c]: GENERIC:14399; reactive part Fe(3+) (CHEBI:29034)
Reaction SMILES (left to right): [H][C@@]12CC[C@]3(O)C[C@@H](O[C@@H]4O[C@@H](C)[C@H](O)[C@@H](O)[C@H]4O)C[C@@H](O)[C@]3(CO)[C@@]1([H])[C@H](O)C[C@]1(C)[C@@H](C3=CC(=O)O[CH-]3)CC[C@]21O.[Fe+2].[Fe+2].[H+].[H+].[H+]>>[H][C@@]12CC[C@]3(O)C[C@@H](O[C@@H]4O[C@@H](C)[C@H](O)[C@@H](O)[C@H]4O)C[C@@H](O)[C@]3(CO)[C@@]1([H])[C@H](O)C[C@@]1(C)[C@]2(O)CC[C@]1([H])C1COC(=O)C1.[Fe+3].[Fe+3]
Status: approved, chemically balanced.

Enzymes curated in Swiss-Prot (1 proteins, 1 organisms):
- Eggerthella lenta (strain ATCC 25559 / DSM 2243 / CCUG 17323 / JCM 9979 / KCTC 3265 / NCTC 11813 / VPI 0255 / 1899 B) (Eubacterium lentum): cgr2, Digoxin reductase (C8WLM1; physiological direction left-to-right; experimental; PMID:29761785)

Literature: PMID:29761785
